The Prenylated Rab Acceptor Protein 1 (PRA1) Family (TC 9.A.49)
============================================================

Transporter Classification Database family. Class 9: Incompletely Characterized Transport Systems; subclass 9.A: Recognized transporters of unknown biochemical mechanism. 12 transport systems.

9.A.49.1.1  Prenylated Rab acceptor protein 1 (PRA1, prenylin, yip3) of 185 aas and 3 - 4 putative TMSs. The C-terminus of prenylin is important in forming a dimer conformation necessary for endoplasmic-reticulum-to-Golgi transport (Liang et al. 2004). It may play a role in postnatal development of the inner retina (Dickison et al. 2012).
Example: PRA1 of Homo sapiens
Protein: RABAC1 (Q9UI14) - Prenylated Rab acceptor protein 1 - Homo sapiens (Human) - 2 TMS - Cell membrane / Multi-pass membrane protein

9.A.49.1.2  Prenylated Rab acceptor protein 2 (PRAF2; JM4) of 178 aas and 4 TMSs in a 2 + 2 TMS arrangement. Its expression profiles and characteristics have been described (Fo et al. 2006; Koomoa et al. 2008). JM4 interacts with the CC chemokine receptor 5 (CCR5), a major co-receptor for human immunodeficiency virus (HIV); CCR5 mutants lacking the carboxy (C)-terminus interfere with HIV infection (Schweneker et al. 2005). JM4, JWA (TC# 9.A.49.1.3), and GTRAP3-18 co-localise and heterodimerise indicating a functional relationship. JM4 co-localizes with calnexin in the endoplasmic reticulum and with the mannose 6-phosphate receptor in the Golgi. JM4 and GTRAP3-18 harbor a Rab-acceptor motif, indicating a function in vesicle formation in the Golgi. The cinokex may function in trafficking and membrane localization of CCR5 receptor, and possibly other receptors or amino acid transporters (Schweneker et al. 2005). It may be involved in ER/Golgi transport and vesicular traffic, and it plays a proapoptotic role in cerulenin-induced neuroblastoma apoptosis (Geerts et al. 2007). It is involved in control of CCR5 cell-surface targeting (Da Silva et al. 2023).
Example: PRAF2 of Homo sapiens
Protein: A6NP52 - PRA1 family protein 2 - Homo sapiens (Human) - 3 TMS

9.A.49.1.3  PRAF3 of 188 aas and 4 TMSs. It is also called PRA2, GTRAP3-18, JWA, ARL6IP5, DERP11, and Ar16-IP5. JWA, like JM4 (TC# 9.A.49.1.2), is a four TMS protein, which binds to the CCR5 receptor (Schweneker et al. 2005). JM4, JWA, and GTRAP3-18 co-localize and heterodimerize, indicating a functional relationship. JM4 co-localises with calnexin in the endoplasmic reticulum and with the mannose 6-phosphate receptor in the Golgi. JM4 and GTRAP3-18 harbor a Rab-acceptor motif, indicating a function in vesicle formation in the Golgi complex.Thus, Schweneker et al. 2005 demonstrated CCR5-interacting proteins, suggesting a function in trafficking and membrane localization of the receptor, possibly as well as other receptors and amino acid transporters.
Example: PRAF3 of Homo sapiens
Protein: ARL6IP5 (O75915) - PRA1 family protein 3 - Homo sapiens (Human) - 4 TMS - Endoplasmic reticulum membrane / Multi-pass membrane protein

9.A.49.1.4  PRA1 family protein B1
Example: Protein B1 of Arabidopsis thaliana (Mouse-ear cress)
Protein: PRA1B1 (Q9LYN0) - PRA1 family protein B1 - Arabidopsis thaliana (Mouse-ear cress) - 5 TMS - Endosome membrane / Multi-pass membrane protein

9.A.49.1.5  PrafB of 158 aas and 4 TMSs.
Example: PrafB of Polysphondylium pallidum (Cellular slime mold)
Protein: D3B3R8 - PRA1 family protein 2 - Polysphondylium pallidum (Cellular slime mold) - 4 TMS

9.A.49.1.6  RAB interacting protein of 206 aas
Example: Pro1 family member of Trypanosoma vivax
Substrates: monoatomic dication, magnesium(2+)
Protein: G0U3Y5 - Putative RAB-interacting protein - Trypanosoma vivax (strain Y486) - 2 TMS

9.A.49.1.7  Uncharacterized protein of 197 aas
Example: UP of Leishmania braziliensis
Protein: A4HLL2 - Uncharacterized protein - Leishmania braziliensis - 3 TMS

9.A.49.1.8  Prenylated rab acceptor 1 of 230 aas
Example: Prenylated rab acceptor 1 of Acanthamoeba castellanii
Protein: ACA1_183120 (L8H9G4) - Prenylated rab acceptor 1, putative - Acanthamoeba castellanii str. Neff - 2 TMS

9.A.49.1.9  Uncharacterized protein of 177 aas
Example: UP of Micromonas pusilla (Picoplanktonic green alga)
Protein: MICPUCDRAFT_59113 (C1MVA0) - Predicted protein - Micromonas pusilla (strain CCMP1545) (Picoplanktonic green alga) - 3 TMS

9.A.49.1.10  PRA1 family protein 2, Praf2 of 158 aas
Example: Praf2 of Dictyostelium discoideum (Slime mold)
Protein: prafB (Q54NS7) - PRA1 family protein 2 - Dictyostelium discoideum (Social amoeba) - 3 TMS - Membrane / Multi-pass membrane protein

9.A.49.1.11  RAB acceptor of 226 aas, Cgd8
Example: Cgd8 of Cryptosporidium parvum
Protein: cgd8_1640 (Q5CW48) - RAB acceptor, possible 2 or more transmembrane domains - Cryptosporidium parvum (strain Iowa II) - 2 TMS

9.A.49.1.12  Yip3 or PRA3 of 176 aas and 2 or 3 TMSs (Tanimoto et al. 2011).
Example: Yip3 of Saccharomyces cerevisiae (Baker's yeast)
Protein: YIP3 (P53633) - Prenylated Rab acceptor 1 - Saccharomyces cerevisiae (strain ATCC 204508 / S288c) (Baker's yeast) - 2 TMS - Golgi apparatus membrane / Multi-pass membrane protein